MAP3K2: pathway-derived functional interactions
Reactome functional interaction network. Organism: Homo sapiens.

- MAP3K2 acts on [activation] MAP2K4, MAP2K5, MAP2K7.
- MAP3K2 acts on [catalysis] MAPK8, MAPK9.
- MAP3K2 is acted on by [activation] GCK, MAP4K4, RAP1A, RAP1B, SRC.
- MAP3K2 is acted on by [catalysis] RAC1.
- MAP3K2 is functionally linked, without direction, to [same complex] SH2D2A.